EC 3.4.21.109: matriptase (BRENDA) (part 7 of 8)
Reaction: cleaves various synthetic substrates with Arg or Lys at the P1 position and prefers small side-chain amino acids, such as Ala and Gly, at the P2 position

Goswami, R.; Mukherjee, S.; Ghadiyaram, C.; Wohlfahrt, G.; Sistla, R.K.; Nagaraj, J.; Satyam, L.K.; Subbarao, K.; Palakurthy, R.K.; Gopinath, S.; Krishnamurthy, N.R.; Ikonen, T.; Moilanen, A.; Subramanya, H.S.; Kallio, P.; Ramachandra, M. Structure-guided discovery of 1,3,5 tri-substituted benzenes as potent and selective matriptase inhibitors exhibiting in vivo antitumor efficacy (2014), Bioorg. Med. Chem., 22, 3187-3203.
Organisms: Homo sapiens
Ki: 0.000824 mM for N-((1r,4r)-4-aminocyclohexyl)-3-(4-carbamimidoylphenoxy)-5-(4-carbamoylphenoxy)benzamide (pH 8.5, temperature not specified in the publication); 0.00106 mM for 4,4'-[(5-aminobenzene-1,3-diyl)bis(oxy)]dibenzenecarboximidamide (pH 8.5, temperature not specified in the publication); 0.00113 mM for N-((1r,4r)-4-aminocyclohexyl)-3-(4-aminophenoxy)-5-(4-carbamimidoylphenoxy)benzamide (pH 8.5, temperature not specified in the publication); 0.001182 mM for 3,5-bis(4-carbamimidoylphenoxy)-N-((4-hydroxycyclohexyl)methyl)benzamide (pH 8.5, temperature not specified in the publication); 0.00162 mM for 3,5-bis(4-carbamimidoylphenoxy)benzamide (pH 8.5, temperature not specified in the publication); 0.001698 mM for N-((1r,4r)-4-aminocyclohexyl)-3,5-bis(4-(aminomethyl)phenoxy)benzamide (pH 8.5, temperature not specified in the publication); 0.00179 mM for 4,4'-((5-(naphthalene-2-sulfonamido)-1,3-phenylene)bis(oxy))dibenzimidamide (pH 8.5, temperature not specified in the publication); 0.00185 mM for ethyl 4-(3,5-bis(4-carbamimidoylphenoxy)benzamido)piperidine-1-carboxylate (pH 8.5, temperature not specified in the publication); 0.00198 mM for 4,4'-((5-(4-fluorophenylsulfonamido)-1,3-phenylene)bis(oxy))dibenzimidamide (pH 8.5, temperature not specified in the publication); 0.00203 mM for N-((1r,4r)-4-aminocyclohexyl)-3-((6-aminopyridin-3-yl)oxy)-5-(4-carbamimidoylphenoxy)benzamide (pH 8.5, temperature not specified in the publication)
Function: malfunction (expression of matriptase is frequently dysregulated in human cancers); physiological function (matriptase is a serine protease implicated in cancer invasion and metastasis, matriptase activates latent growth factors such as hepatocyte growth factor/scatter factor, and proteases such as urokinase plasminogen activator)

Miller, G.S.; List, K. The matriptase-prostasin proteolytic cascade in epithelial development and pathology (2013), Cell Tissue Res., 351, 245-253.
Organisms: Mus musculus
Natural substrates and products: proform hepatocyte growth factor + H2O -> mature hepatocyte growth factor + ?; proform prostasin + H2O -> mature prostasin + ?
Substrates and products: proform acid-sensing ion channel 1 + H2O -> mature acid-sensing ion channel 1 + ?; proform G-protein-coupled protease activated receptor-2 + H2O -> mature G-protein-coupled protease activated receptor-2 + ?; proform platelet-derived growth factor-D + H2O -> mature platelet-derived growth factor-D + ?; proform urokinase-type plasminogen activator + H2O -> mature urokinase-type plasminogen activator + ?
Inhibitors (-): hepatocyte growth factor activator inhibitor-1 (HAI-1, an extremely effective inhibitor of matriptase in vitro, that has a high affinity for matriptase binding and is typically co-expressed with matriptase in vivo. Matriptase activation appears to require physical interaction with its related inhibitor, HAI-1, which may serve to protect against aberrant matriptase proteolysis. Deletion or mutation of the LDLA domain of HAI-1 results in both a reduction in surface matriptase expression and abolishment of matriptase activity)
Function: malfunction (matriptase and prostasin null mice have identical phenotypes, mice deficient for matriptase phenocopy mice deficient for epidermal prostasin and show impaired corneocyte differentiation, imparied lipid matrix formation, loss of profilaggrin processing and loss of tight junction formation and function. Matriptase-deficient mice present with a variety of epidermal defects, including a generalized disruption of the stratum corneum architecture, loss of vesicular bodies that generate intercorneocyte lipids and hypoplasia and dysgenesis of hair follicles. Together, these defects lead to a compromised epidermal barrier and result in fatal dehydration during the neonatal period. Targeted postnatal ablation of matriptase in mice perturbs the function of multiple adult tissues, indicating an ongoing requirement for matriptase proteolysis in the maintenance of diverse types of epithelia. Matriptase-deficient Caco-2 monolayers as well as matriptase hypomorphic mice are shown to express abnormally high levels of the tight junction protein claudin-2, which is associated with the formation of ion channels that decrease the cohesion between adjacent epithelial cells. Matriptase pathophysiology, overview); spatial and temporal co-expression of matriptase and prostasin; physiological function (matriptase is a potential oncogene, its expression correlates with the severity of tumors in the breast and prostate and de novo matriptase expression has been found in both ovarian and cervical carcinomas. The ratio of matriptase/HAI-1 mRNA is increased in ovarian and colorectal cancer, indicating that deregulated matriptase proteolysis may contribute to tumor formation or metastasis. In the epidermis, the glycosylphosphatidylinositol anchored membrane serine protease prostasin is activated by matriptase to initiate a proteolytic cascade that is required for the development of the stratum corneum barrier function. Matriptase in epidermal barrier and epidermal development, detailed overview. Proteolytic activity of the matriptase-prostasin cascade is regulated in the epidermis via inhibition by the Kunitz-type serine protease inhibitor hepatocyte growth factor activator inhibitor-1)
Localisation: membrane (a type II transmembrane serine protease)
Source tissue: epidermis; epithelium (in polarized epithelium, matriptase and prostasin co-localize briefly at the basolateral plasma membrane prior to HAI-1-mediated matriptase endocytosis); in nearly all murine epithelial tissues, matriptase is coexpressed with the membrane serine protease prostasin
Post-translational modification: proteolytic modification (matriptase zymogen is capable of auto-activation and proteolytic auotprocesses into an active protease. In order to become catalytically active, matriptase must undergo two sequential proteolytic processing events that occur near the termini of the stem region. The first cleavage occurs after Gly149 within a conserved GSVIA motif in the SEA domain and may occur spontaneously during intracellular transport as the result of conformation-induced hydrolysis. The second cleavage occurs after Arg614 within the highly conserved RVVGG activation motif and requires both the initial SEA domain cleavage event and the catalytic amino acids of the matriptase serine protease domain. Matriptase activation appears to require physical interaction with its related inhibitor, HAI-1, which may serve to protect against aberrant matriptase proteolysis)

Maurer, E.; Sisay, M.; Stirnberg, M.; Steinmetzer, T.; Bajorath, J.; Guetschow, M. Insights into matriptase-2 substrate binding and inhibition mechanisms by analyzing active-site-mutated variants (2012), ChemMedChem, 7, 68-72.
Organisms: Homo sapiens
Protein: TMPRSS6 (Q8IU80), ST14 (Q9Y5Y6) (TMPRSS6 (Q8IU80): gene TMPRSS6)
Reaction and mechanism: cleaves various synthetic substrates with Arg or Lys at the P1 position and prefers small side-chain amino acids, such as Ala and Gly, at the P2 position (the basic group of the P1 arginine side chain makes a salt bridge with Asp 756 at the bottom of the S1 pocket, substrate docking study,overview)
Substrates and products: Boc-Gln-Ala-Arg-4-nitroanilide + H2O -> Boc-Gln-Ala-Arg + 4-nitroaniline
Inhibitors (-): analysis of interaction of matriptase-2 with prototype low-molecular weight ligands using site-directed mutagenesis, kinetic analysis and molecular modeling, substrate/inhibitor-enzyme interactions, overview; N-(benzylsulfonyl)-3-cyclohexylalanyl-N-(4-carbamimidoylbenzyl)-L-prolinamide (inhibitor modeling in the wild-type enzyme active site, overview); N-(benzylsulfonyl)-3-cyclohexylalanyl-N-[2-(aminomethyl)-5-chlorobenzyl]-L-prolinamide; N2-(benzylsulfonyl)arginyl-N-(4-carbamimidoylbenzyl)-L-prolinamide; N2-(benzylsulfonyl)arginyl-N-[2-(aminomethyl)-5-chlorobenzyl]-L-prolinamide
Ki: 0.000046 mM for N2-(benzylsulfonyl)arginyl-N-(4-carbamimidoylbenzyl)-L-prolinamide (pH 8.0, 37°C, recombinant c-Myc-tagged mutant H665F); 0.000052 mM for N-(benzylsulfonyl)-3-cyclohexylalanyl-N-(4-carbamimidoylbenzyl)-L-prolinamide (pH 8.0, 37°C, recombinant c-Myc-tagged mutant H665F); 0.000055 mM for N2-(benzylsulfonyl)arginyl-N-(4-carbamimidoylbenzyl)-L-prolinamide (pH 8.0, 37°C); 0.00016 mM for N2-(benzylsulfonyl)arginyl-N-(4-carbamimidoylbenzyl)-L-prolinamide (pH 8.0, 37°C, recombinant c-Myc-tagged mutant A757S); 0.00019 mM for N2-(benzylsulfonyl)arginyl-N-(4-carbamimidoylbenzyl)-L-prolinamide (pH 8.0, 37°C, recombinant c-Myc-tagged wild-type enzyme); 0.00021 mM for N-(benzylsulfonyl)-3-cyclohexylalanyl-N-(4-carbamimidoylbenzyl)-L-prolinamide (pH 8.0, 37°C, recombinant c-Myc-tagged mutant A757S); 0.00022 mM for N2-(benzylsulfonyl)arginyl-N-[2-(aminomethyl)-5-chlorobenzyl]-L-prolinamide (pH 8.0, 37°C); 0.00029 mM for N-(benzylsulfonyl)-3-cyclohexylalanyl-N-(4-carbamimidoylbenzyl)-L-prolinamide (pH 8.0, 37°C, recombinant c-Myc-tagged wild-type enzyme); 0.00077 mM for N-(benzylsulfonyl)-3-cyclohexylalanyl-N-(4-carbamimidoylbenzyl)-L-prolinamide (pH 8.0, 37°C); 0.0012 mM for N2-(benzylsulfonyl)arginyl-N-(4-carbamimidoylbenzyl)-L-prolinamide (pH 8.0, 37°C, recombinant c-Myc-tagged mutant L785S); 0.0016 mM for N2-(benzylsulfonyl)arginyl-N-(4-carbamimidoylbenzyl)-L-prolinamide (pH 8.0, 37°C, recombinant c-Myc-tagged mutant A757S/L785S); 0.0021 mM for N-(benzylsulfonyl)-3-cyclohexylalanyl-N-[2-(aminomethyl)-5-chlorobenzyl]-L-prolinamide (pH 8.0, 37°C); 0.0026 mM for N2-(benzylsulfonyl)arginyl-N-[2-(aminomethyl)-5-chlorobenzyl]-L-prolinamide (pH 8.0, 37°C, recombinant c-Myc-tagged mutant H665F); 0.003 mM for N-(benzylsulfonyl)-3-cyclohexylalanyl-N-[2-(aminomethyl)-5-chlorobenzyl]-L-prolinamide (pH 8.0, 37°C, recombinant c-Myc-tagged mutant H665F); 0.015 mM for N-(benzylsulfonyl)-3-cyclohexylalanyl-N-(4-carbamimidoylbenzyl)-L-prolinamide (pH 8.0, 37°C, recombinant c-Myc-tagged mutant L785S); 0.02 mM for N-(benzylsulfonyl)-3-cyclohexylalanyl-N-(4-carbamimidoylbenzyl)-L-prolinamide (pH 8.0, 37°C, recombinant c-Myc-tagged mutant A757S/L785S); 0.02 mM for N2-(benzylsulfonyl)arginyl-N-(4-carbamimidoylbenzyl)-L-prolinamide (pH 8.0, 37°C, recombinant c-Myc-tagged mutant E712Y); 0.02 mM for N-(benzylsulfonyl)-3-cyclohexylalanyl-N-(4-carbamimidoylbenzyl)-L-prolinamide (pH 8.0, 37°C, recombinant c-Myc-tagged mutant E712Y); 0.03 mM for N2-(benzylsulfonyl)arginyl-N-(4-carbamimidoylbenzyl)-L-prolinamide (pH 8.0, 37°C, recombinant c-Myc-tagged mutant E712Y/A757S/L785S); 0.03 mM for N2-(benzylsulfonyl)arginyl-N-[2-(aminomethyl)-5-chlorobenzyl]-L-prolinamide (pH 8.0, 37°C, recombinant c-Myc-tagged wild-type enzyme); 0.037 mM for N-(benzylsulfonyl)-3-cyclohexylalanyl-N-[2-(aminomethyl)-5-chlorobenzyl]-L-prolinamide (pH 8.0, 37°C, recombinant c-Myc-tagged wild-type enzyme); 0.054 mM for N2-(benzylsulfonyl)arginyl-N-[2-(aminomethyl)-5-chlorobenzyl]-L-prolinamide (pH 8.0, 37°C, recombinant c-Myc-tagged mutant L785S); 0.069 mM for N2-(benzylsulfonyl)arginyl-N-[2-(aminomethyl)-5-chlorobenzyl]-L-prolinamide (pH 8.0, 37°C, recombinant c-Myc-tagged mutant A757S); 0.075 mM for N-(benzylsulfonyl)-3-cyclohexylalanyl-N-[2-(aminomethyl)-5-chlorobenzyl]-L-prolinamide (pH 8.0, 37°C, recombinant c-Myc-tagged mutant A757S); 0.1 mM for N-(benzylsulfonyl)-3-cyclohexylalanyl-N-(4-carbamimidoylbenzyl)-L-prolinamide (pH 8.0, 37°C, recombinant c-Myc-tagged mutant E712Y/A757S/L785S); 0.2 mM for N2-(benzylsulfonyl)arginyl-N-[2-(aminomethyl)-5-chlorobenzyl]-L-prolinamide (pH 8.0, 37°C, recombinant c-Myc-tagged mutant E712Y); 0.2 mM for N-(benzylsulfonyl)-3-cyclohexylalanyl-N-[2-(aminomethyl)-5-chlorobenzyl]-L-prolinamide (pH 8.0, 37°C, recombinant c-Myc-tagged mutant E712Y); 0.2 mM for N2-(benzylsulfonyl)arginyl-N-[2-(aminomethyl)-5-chlorobenzyl]-L-prolinamide (pH 8.0, 37°C, recombinant c-Myc-tagged mutant E712Y/A757S/L785S); 0.2 mM for N-(benzylsulfonyl)-3-cyclohexylalanyl-N-[2-(aminomethyl)-5-chlorobenzyl]-L-prolinamide (pH 8.0, 37°C, recombinant c-Myc-tagged mutant E712Y/A757S/L785S)
Ki: 0.22 mM for N-(benzylsulfonyl)-3-cyclohexylalanyl-N-[2-(aminomethyl)-5-chlorobenzyl]-L-prolinamide (pH 8.0, 37°C, recombinant c-Myc-tagged mutant L785S); 0.28 mM for N-(benzylsulfonyl)-3-cyclohexylalanyl-N-[2-(aminomethyl)-5-chlorobenzyl]-L-prolinamide (pH 8.0, 37°C, recombinant c-Myc-tagged mutant A757S/L785S); 0.62 mM for N2-(benzylsulfonyl)arginyl-N-[2-(aminomethyl)-5-chlorobenzyl]-L-prolinamide (pH 8.0, 37°C, recombinant c-Myc-tagged mutant A757S/L785S)
KM: 0.024 mM for Boc-Gln-Ala-Arg-4-nitroanilide (pH and temperature not specified in the publication, recombinant c-Myc-tagged mutant H665F); 0.19 mM for Boc-Gln-Ala-Arg-4-nitroanilide (pH and temperature not specified in the publication, recombinant c-Myc-tagged mutant A757S); 0.21 mM for Boc-Gln-Ala-Arg-4-nitroanilide (pH and temperature not specified in the publication, recombinant c-Myc-tagged wild-type enzyme); 0.38 mM for Boc-Gln-Ala-Arg-4-nitroanilide (pH and temperature not specified in the publication, recombinant c-Myc-tagged mutant); 0.62 mM for Boc-Gln-Ala-Arg-4-nitroanilide (pH and temperature not specified in the publication, recombinant c-Myc-tagged mutant L785S); 0.83 mM for Boc-Gln-Ala-Arg-4-nitroanilide (pH and temperature not specified in the publication, recombinant c-Myc-tagged mutant A757S/L785S); 1 mM for Boc-Gln-Ala-Arg-4-nitroanilide (above, pH and temperature not specified in the publication, recombinant c-Myc-tagged mutant E712Y); 1 mM for Boc-Gln-Ala-Arg-4-nitroanilide (above, pH and temperature not specified in the publication, recombinant c-Myc-tagged mutant E712Y/A757S/L785S)
Function: evolution (matriptase shares high sequence similarity with matriptase-2, particularly in the catalytic domain which is about 45% identical); evolution (matriptase-2 belongs to the family of type II transmembrane serine proteases, representing an emerging class of cell surface proteolytic enzymes. Matriptase-2 shares high sequence similarity with matriptase, particularly in the catalytic domain which is about 45% identical); structural differences between matriptase-2 and matriptase, the enzyme-ligand interactions of matriptase-2 involve four important amino acids, His 665, Glu 712, Ala 757, Leu785. In the active site, matriptase-2 and matriptase vary in relevant amino acids participating in the formation of the S1 and S2 pockets and the S3/S4 binding region. Location of His665, Glu712, Ala757 and Leu785 in the active site of matriptase-2, overview; structural differences between matriptase-2 and matriptase. In the active site, matriptase-2 and matriptase vary in relevant amino acids participating in the formation of the S1 and S2 pockets and the S3/S4 binding region; physiological function (matriptase is involved in tumor pathogenesis); physiological function (the enzyme suppresses the expression of hepcidin, the main regulator of systemic iron homeostasis, through cleavage of the bone morphogenetic protein co-receptor hemojuvelin, matriptase-2 plays an important role in iron homeostasis)
Localisation: cell surface
Source tissue: epithelial cell; liver (matriptase-2 is predominantly expressed in the liver)
Variants: A757S (site-directed mutagenesis, the mutant shows altered sensitivity to inhibition by prototype low-molecular weight ligands compared to the wild-type enzyme); A757S/L785S (site-directed mutagenesis, the mutant shows altered sensitivity to inhibition by prototype low-molecular weight ligands compared to the wild-type enzyme); E712Y (site-directed mutagenesis, the mutant shows altered sensitivity to inhibition by prototype low-molecular weight ligands compared to the wild-type enzyme); E712Y/A757S/L785S (site-directed mutagenesis, the mutant shows altered sensitivity to inhibition by prototype low-molecular weight ligands compared to the wild-type enzyme); H665F (site-directed mutagenesis, the mutant shows altered sensitivity to inhibition by prototype low-molecular weight ligands compared to the wild-type enzyme); L785S (site-directed mutagenesis, the mutant shows altered sensitivity to inhibition by prototype low-molecular weight ligands compared to the wild-type enzyme)
Cloning: gene TMPRSS6, expression of C-terminally c-Myc-tagged wild-type and mutant enzymes in HEK-293 cells
Application: drug development (matriptase-2 represents a target for the development of inhibitors, potentially useful in the treatment of hemochromatosis or beneficial as pharmacological tools)
Names used: matriptase-2; membrane-type serine protease 1; MT-SP1; MT2; suppressor of tumorigenicity 14 protein; TMPRSS6

Buzza, M.S.; Martin, E.W.; Driesbaugh, K.H.; Desilets, A.; Leduc, R.; Antalis, T.M. Prostasin is required for matriptase activation in intestinal epithelial cells to regulate closure of the paracellular pathway (2013), J. Biol. Chem., 288, 10328-10337.
Organisms: Homo sapiens
Natural substrates and products: proform epithelial sodium channel + H2O -> mature epithelial sodium channel + ?; proform G protein-coupled protease activated receptor-2 + H2O -> mature G protein-coupled protease activated receptor-2 + ?; proform prostasin + H2O -> mature prostasin + ?
Activators (+): prostasin (prostasin stimulates the conversion of the cell-associated 70-kDa matriptase zymogen to the two-chain active form. Prostasin induces matriptase zymogen activation in intestinal epithelial cells to regulate closure of the paracellular pathway. But active recombinant matriptase, however, does not require the expression of endogenous prostasin for barrier-forming activity)
Inhibitors (-): hepatocyte growth factor activator inhibitor 1 (HAI-1, a Kunitz-type inhibitor that functions both as a chaperone and a reversible inhibitor)
Function: malfunction (siRNA silencing of matriptase expression or inhibition of matriptase activity impairs development of transepithelial electrical resistance and increases the permeability of Caco-2 epithelial barriers); metabolism (the matriptase zymogen is capable of intermolecular autoproteolytic activation, and the active enzyme is also an effective activator of the prostasin zymogen through direct proteolytic cleavage at its zymogen activation site. Prostasin is required for matriptase activation in intestinal epithelial cells to regulate closure of the paracellular pathway. Activated prostasin appears to target several downstream effector proteins, including the epithelial sodium channel and the G protein-coupled protease activated receptor-2, which are both matriptase substrates. Matriptase and not prostasin is the primary effector protease of tight junction assembly in simple columnar epithelia); physiological function (matriptase promotes intestinal epithelial barrier formation)
Source tissue: Caco-2 cell; epidermis; epithelium; intestine; skin
Post-translational modification: proteolytic modification (the matriptase zymogen performs its own activation via autoproteolysis, also mutants S805A-matriptase and G827R-matriptase are readily cleaved to the two-chain form by recombinant matriptase)
Variants: siRNA silencing of matriptase expression
Subunits: x * 70000, matriptase zymogen, SDS-PAGE, x * 30000, matriptase serine protease domain, SDS-PAGE
Molecular weight: 30000 Da (x * 70000, matriptase zymogen, SDS-PAGE, x * 30000, matriptase serine protease domain, SDS-PAGE); 70000 Da (x * 70000, matriptase zymogen, SDS-PAGE, x * 30000, matriptase serine protease domain, SDS-PAGE)

Quimbar, P.; Malik, U.; Sommerhoff, C.P.; Kaas, Q.; Chan, L.Y.; Huang, Y.H.; Grundhuber, M.; Dunse, K.; Craik, D.J.; Anderson, M.A.; Daly, N.L. High-affinity cyclic peptide matriptase inhibitors (2013), J. Biol. Chem., 288, 13885-13896.
Organisms: Homo sapiens
Protein: ST14 (Q9Y5Y6)
Substrates and products: benzoyl-L-arginine-4-methylcoumaryl-7-amide + H2O -> benzoyl-L-arginine + 7-amino-4-methylcoumarin
Inhibitors (-): ARCTKSIPPICFPD (a mutant of sunflower trypsin inhibitor-18); GACTKSIPPICFPD (a mutant of sunflower trypsin inhibitor-17); GAVCPKILKKCRRDSDCPGACICRGNGYCGSGSD (a mutant of Momordica cochinchinensis trypsin inhibitor-II); GGACPKILKKCRRDSDCPGACICRGNGYCGSGSD (a mutant of Momordica cochinchinensis trypsin inhibitor-II); GGRCPKALKKCRRDSDCPGACICRGNGYCGSGSD (a mutant of Momordica cochinchinensis trypsin inhibitor-II); GGRCPKILKKCRRDSDCPGACICRGNGYCGSGSD (a mutant of Momordica cochinchinensis trypsin inhibitor-II); GGVCAKILKKCRRDSDCPGACICRGNGYCGSGSD (a mutant of Momordica cochinchinensis trypsin inhibitor-II); GGVCPAILKKCRRDSDCPGACICRGNGYCGSGSD (a mutant of Momordica cochinchinensis trypsin inhibitor-II); GGVCPKALKKCRRDSDCPGACICRGNGYCGSGSD (a mutant of Momordica cochinchinensis trypsin inhibitor-II); GGVCPKIAKKCRRDSDCPGACICRGNGYCGSGSD (a mutant of Momordica cochinchinensis trypsin inhibitor-II); GGVCPKILAKCRRDSDCPGACICRGNGYCGSGSD (a mutant of Momordica cochinchinensis trypsin inhibitor-II); GGVCPKILKACRRDSDCPGACICRGNGYCGSGSD (a mutant of Momordica cochinchinensis trypsin inhibitor-II); GGVCPKILKKCRRDSDCPGACICRGAGYCGSGSD (a mutant of Momordica cochinchinensis trypsin inhibitor-II); GGVCPKILKKCRRDSDCPGACICRGNGACGSGSD (a mutant of Momordica cochinchinensis trypsin inhibitor-II); GGVCPKILKKCRRDSDCPGACICRGNGYCASGSD (a mutant of Momordica cochinchinensis trypsin inhibitor-II); GGVCPKILKKCRRDSDCPGACICRGNGYCGAGSD (a mutant of Momordica cochinchinensis trypsin inhibitor-II); GGVCPKRLKKCRRDSDCPGACICRGNGYCGSGSD (a mutant of Momordica cochinchinensis trypsin inhibitor-II); GGVCPRILKKCRRDSDCPGACICRGNGYCGSGSD (a mutant of Momordica cochinchinensis trypsin inhibitor-II); GKCTKSIPPICFPD (a mutant of sunflower trypsin inhibitor-6); GRCAKSIPPICFPD (a mutant of sunflower trypsin inhibitor-16); GRCTASIPPICFPD (a mutant of sunflower trypsin inhibitor-15); GRCTKAIPPICFPD (a mutant of sunflower trypsin inhibitor-14); GRCTKSAPPICFPD (a mutant of sunflower trypsin inhibitor-13); GRCTKSAPPRCFPD (a mutant of sunflower trypsin inhibitor-1); GRCTKSIAPICFPD (a mutant of sunflower trypsin inhibitor-12); GRCTKSIPAICFPD (a mutant of sunflower trypsin inhibitor-11); GRCTKSIPPACFPD (a mutant of sunflower trypsin inhibitor-10); GRCTKSIPPDCFPD (a mutant of sunflower trypsin inhibitor-3); GRCTKSIPPGCFPD (a mutant of sunflower trypsin inhibitor-2); GRCTKSIPPICAPD (a mutant of sunflower trypsin inhibitor-9); GRCTKSIPPICFAD (a mutant of sunflower trypsin inhibitor-8); GRCTKSIPPICFPA (a mutant of sunflower trypsin inhibitor-7); GRCTKSIPPICFPD; GRCTKSIPPKCFPD (a mutant of sunflower trypsin inhibitor-0); GRCTKSIPPRCFPD (a mutant of sunflower trypsin inhibitor-1); GRCTKSRPPICFPD (a mutant of sunflower trypsin inhibitor-4); GRCTRSIPPICFPD (a mutant of sunflower trypsin inhibitor-5); synthesis of high-affinity cyclic peptide matriptase inhibitors. An analogue of Momordica cochinchinensis trypsin inhibitor-II (MCoTI-II) is one of the most potent inhibitors of matriptase, structure-activity relationships of SFTI-1 and MCoTI-II, which is a structurally divergent trypsin inhibitor also containing a cyclic backbone; sunflower trypsin inhibitor-1 (SFTI-1, GRCTKSIPPICFPD, the plant-derived cyclic peptide is a promising drug scaffold with potent matriptase inhibitory activity, three-dimensional structure of the inhibitor and the protease domain of matriptase, molecular modeling, overview)
Ki: 0.00000029 mM for GGRCPKILKKCRRDSDCPGACICRGNGYCGSGSD (pH 7,6, 37°C); 0.0000023 mM for GGACPKILKKCRRDSDCPGACICRGNGYCGSGSD (pH 7,6, 37°C); 0.0000035 mM for GGRCPKALKKCRRDSDCPGACICRGNGYCGSGSD (pH 7,6, 37°C); 0.0000037 mM for GGVCPKILKKCRRDSDCPGACICRGNGYCASGSD (pH 7,6, 37°C); 0.0000041 mM for GGVCPKILKACRRDSDCPGACICRGNGYCGSGSD (pH 7,6, 37°C); 0.0000064 mM for GRCTKSIPPRCFPD (pH 7,6, 37°C); 0.0000098 mM for GGVCPKALKKCRRDSDCPGACICRGNGYCGSGSD (pH 7,6, 37°C); 0.000011 mM for GGVCPKILKKCRRDSDCPGACICRGNGACGSGSD (pH 7,6, 37°C); 0.000012 mM for GGVCPKIAKKCRRDSDCPGACICRGNGYCGSGSD (pH 7,6, 37°C); 0.000012 mM for GGVCPKILKKCRRDSDCPGACICRGAGYCGSGSD (pH 7,6, 37°C); 0.000027 mM for GRCTKSIAPICFPD (pH 7,6, 37°C); 0.000039 mM for GGVCAKILKKCRRDSDCPGACICRGNGYCGSGSD (pH 7,6, 37°C); 0.000039 mM for GGVCPRILKKCRRDSDCPGACICRGNGYCGSGSD (pH 7,6, 37°C); 0.00004 mM for GRCTKSIPPKCFPD (pH 7,6, 37°C); 0.000051 mM for GRCTKSAPPRCFPD (pH 7,6, 37°C); 0.000073 mM for GRCTKSIPPACFPD (pH 7,6, 37°C); 0.000076 mM for GGVCPKILAKCRRDSDCPGACICRGNGYCGSGSD (pH 7,6, 37°C); 0.000084 mM for GRCTKSAPPICFPD (pH 7,6, 37°C); 0.000098 mM for GGVCPKILKKCRRDSDCPGACICRGNGYCGAGSD (pH 7,6, 37°C); 0.00011 mM for GGVCPKRLKKCRRDSDCPGACICRGNGYCGSGSD (pH 7,6, 37°C); 0.00018 mM for GAVCPKILKKCRRDSDCPGACICRGNGYCGSGSD (pH 7,6, 37°C); 0.00019 mM for ARCTKSIPPICFPD (pH 7,6, 37°C); 0.0002 mM for GRCTKSIPPICFPD (pH 7,6, 37°C); 0.00024 mM for GRCTKSIPPICFAD (pH 7,6, 37°C); 0.00031 mM for GRCTRSIPPICFPD (pH 7,6, 37°C); 0.00032 mM for GRCTKSIPPICAPD (pH 7,6, 37°C); 0.00037 mM for GRCTKSIPAICFPD (pH 7,6, 37°C); 0.0012 mM for GKCTKSIPPICFPD (pH 7,6, 37°C); 0.0015 mM for GRCAKSIPPICFPD (pH 7,6, 37°C); 0.0015 mM for GRCTKSIPPICFPA (pH 7,6, 37°C); 0.0016 mM for GRCTKAIPPICFPD (pH 7,6, 37°C); 0.0037 mM for GRCTKSIPPGCFPD (pH 7,6, 37°C); 0.0045 mM for GRCTKSRPPICFPD (pH 7,6, 37°C); 0.01 mM for GRCTASIPPICFPD (above, pH 7,6, 37°C); 0.01 mM for GGVCPAILKKCRRDSDCPGACICRGNGYCGSGSD (above, pH 7,6, 37°C); 0.01 mM for GACTKSIPPICFPD (pH 7,6, 37°C); 0.01 mM for GRCTKSIPPDCFPD (pH 7,6, 37°C)
Function: comparison of trypsin and matriptase active sites, overview; physiological function (the type II transmembrane serine protease matriptase is a key activator of multiple signaling pathways associated with cell proliferation and modification of the extracellular matrix)
Localisation: membrane (type II transmembrane serine protease matriptase)
Source tissue: epithelium (high expression level in epithelia)
pH optimum: 7.6 (assay at)
Temperature optimum: 37 °C (assay at)

Zhao, N.; Nizzi, C.P.; Anderson, S.A.; Wang, J.; Ueno, A.; Tsukamoto, H.; Eisenstein, R.S.; Enns, C.A.; Zhang, A.S. Low intracellular iron increases the stability of matriptase-2 (2015), J. Biol. Chem., 290, 4432-4446.
Organisms: Homo sapiens
Protein: TMPRSS6 (Q8IU80) (gene TMPRSS6)
Natural substrates and products: hemojuvelin + H2O -> ? (a glycosylphosphatidylinositol-linked membrane protein. inactivation)
Substrates and products: hemojuvelin + H2O -> ? (inactivation)
Metals and ions: low intracellular iron increases the stability of matriptase-2, overview
Function: malfunction (lack of the putative endocytosis motif in the cytoplasmic domain largely abolishes the sensitivity of the enzyme to iron depletion); in Hep-G2 cells stably expressing the coding sequence of gene TMPRSS6, encoding the enzyme, incubation with apo-transferrin or the membrane-impermeable iron chelator deferoxamine mesylate salt, increases enzyme levels. This increase does not result from the inhibition of enzyme shedding from the cells; physiological function (the enzyme suppresses the expression of hepatic hepcidin, an iron regulatory hormone, by cleaving membrane hemojuvelin into an inactive form. Hemojuvelin is a bone morphogenetic protein coreceptor. Regulation of the enzyme occurs at the level of protein degradation rather than by changes in the rate of internalization and translational or transcriptional mechanisms, the cytoplasmic enzyme domain is necessary for its regulation)
Expression: in Hep-G2 cells stably expressing the coding sequence of gene TMPRSS6, encoding the enzyme, incubation with apo-transferrin or the membrane-impermeable iron chelator deferoxamine mesylate salt, increases enzyme levels. This increase does not result from the inhibition of enzyme shedding from the cells; up-regulated (the enzyme is up-regulated under iron deprivation)
Localisation: cell surface (the cytoplasmic domain of the enzyme contains an endocytosis motif that mediates the internalization of cell surface enzyme in a dynamin-dependent manner, Iron depletion does not affect the internalization of cell surface enzyme); membrane (a type II transmembrane serine protease)
Source tissue: hepatocyte (predominantly); liver
Variants: costruction of enzyme mutants with deletion of first 9 amino acids or the first 46 amino acids
Subunits: the type II transmembrane protease is composed of a short cytoplasmic domain, a transmembrane domain, and a large extracellular domain, which contains a membrane-proximal stem region, a predicted activation domain, and a C-terminal catalytic domain
pH optimum: 7.4 (assay at)
Temperature optimum: 37 °C (assay at)
Stability: low intracellular iron increases the stability of matriptase-2, overview
Cloning: gene TMPRSS6, expression of C-terminally c-Myc-tagged wild-type and truncated mutant enzymes in Hep-G2 cells
Names used: matriptase-2; MT2

Duchene, D.; Colombo, E.; Desilets, A.; Boudreault, P.L.; Leduc, R.; Marsault, E.; Najmanovich, R. Analysis of subpocket selectivity and identification of potent selective inhibitors for matriptase and matriptase-2 (2014), J. Med. Chem., 57, 10198-10204.
Organisms: Homo sapiens
Protein: TMPRSS6 (Q8IU80)
Natural substrates and products: proform matriptase + H2O -> mature matriptase (matriptase is expressed as a zymogen and is autocatalytically processed and activated through cleavage at Arg614 within the RQAR614-VVGG activation sequence); proform matriptase-2 + H2O -> mature matriptase (matriptase-2 is expressed as zymogen form and undergoes autocatalysis at Arg576 within the PSSR576-IVGG sequence located in the consensus activation site of its pro-domain)
Substrates and products: Boc-Gln-Ala-Arg-7-amido-4-methylcoumarin + H2O -> Boc-Gln-Ala-Arg + 7-amino-4-methylcoumarin (fluorogenic substrate)
Inhibitors (-): hepatocyte activation inhibitor 1 (HAI-1, inhibition of matriptase); KNAR (more selective for matriptase compared to matriptase-2); LWWR (2-fold selectivity for matriptase-2 against matriptase); peptide inhibitor docking study with matriptase and matriptase-2, overview; RLSR; RNPR (more selective for matriptase compared to matriptase-2); WCYR (more selective for matriptase compared to matriptase-2); WRER (more selective for matriptase compared to matriptase-2); YKAR; YYVR (13times more selective for matriptase-2 than matriptase)
Function: malfunction (a mutation in matriptase is implicated in autosomal recessive ichtyosis withhypotrichosis a rare skin disease); physiological function (deregulation of matriptase can lead to various pathologies. Matriptase is thought to be implicated in osteoarthritis by initiating and inducting cartilage destruction)
Source tissue: epithelial cell (is expressed in epithelial cells as a zymogen); liver (matriptase-2 is exclusively expressed in the liver initially under zymogen form)
Post-translational modification: proteolytic modification (Matriptase is expressed in epithelial cells as a zymogen and needs to be activated. It undergoes spontaneous hydrolysis of a peptide bond at the Gly149 in the SEA domain. The protease is then autocatalytically processed and activated through cleavage at Arg614 within the RQAR614-VVGG activation sequence. Matriptase-2 is exclusively expressed in the liver initially under zymogen form. Matriptase-2 undergoes autocatalysis at Arg576 within the PSSR576-IVGG sequence located in the consensus activation site of its pro-domain)
Names used: matriptase-2

Hamilton, B.S.; Gludish, D.W.; Whittaker, G.R. Cleavage activation of the human-adapted influenza virus subtypes by matriptase reveals both subtype and strain specificities (2012), J. Virol., 86, 10579-10586.
Organisms: Homo sapiens
Protein: ST14 (Q9Y5Y6)
Natural substrates and products: pro-form influenza hemagglutinin H1 + H2O -> mature influenza hemagglutinin H1 + ?
Substrates and products: the enzyme shows low rate cleavage of the A/Japan/305/57 (H2) peptide mimic (VPQIESRGL) compared to that for the H1 consensus; pro-form influenza hemagglutinin H1 + H2O -> mature influenza hemagglutinin H1 + ? (preferred subtype H1N1); pro-form influenza hemagglutinin H2 + H2O -> mature influenza hemagglutinin H2 + ? (subtype H2N2); pro-form influenza hemagglutinin H3 + H2O -> mature influenza hemagglutinin H3 + ? (subtype H3N2); VPEKQTRGL + H2O -> ? (influenza hemagglutinin H3 cleavage site peptide mimic)
Function: physiological function (matriptase performs cleavage activation of the human-adapted influenza virus subtypes exhibiting both subtype and strain specificities)
Localisation: extracellular (the enzyme is secreted, e.g. in nasal wash samples)
Source tissue: respiratory system